# HCFC1 (host cell factor C1)

Organism: Homo sapiens
Source: CollecTRI2
Regulator class: transcription cofactor
Content: signed links from curated resources and from text mining of abstracts (ExTRI2); counts in brackets are statements of an increase or a decrease

Activated targets (67):
- NFE2L2 (NFE2 like bZIP transcription factor 2): ExTRI2; PMID 18343819
- ANGPT4 (angiopoietin 4): ExTRI2 (2 up, 0 down); PMID 12958144
- TP53 (tumor protein p53): ExTRI2; PMID 12468545
- IL12B (interleukin 12B): ExTRI2; PMID 17594499
- CREB1 (cAMP responsive element binding protein 1): ExTRI2; PMID 15340044
- MAPK8 (mitogen-activated protein kinase 8): ExTRI2; PMID 9988758
- SULT2A1 (sulfotransferase family 2A member 1): ExTRI2 (2 up, 0 down); PMID 15878968
- STAT3 (signal transducer and activator of transcription 3): ExTRI2; PMID 27060489
- CUL4B (cullin 4B): ExTRI2; PMID 35477094
- NR3C1 (nuclear receptor subfamily 3 group C member 1): ExTRI2; PMID 29899098
- ALB (albumin): ExTRI2; PMID 8288579
- VWF (von Willebrand factor): ExTRI2; PMID 10023445
- TRAJ60 (T cell receptor alpha joining 60 (pseudogene)): ExTRI2; PMID 8253387
- BAX (BCL2 associated X, apoptosis regulator): ExTRI2; PMID 10680019
- CRABP2 (cellular retinoic acid binding protein 2): ExTRI2; PMID 17187826
- GIP (gastric inhibitory polypeptide): ExTRI2; PMID 36845170
- ANGPT2 (angiopoietin 2): ExTRI2; PMID 12958144
- TNFRSF10B (TNF receptor superfamily member 10b): ExTRI2 (3 up, 0 down); PMID 14720446
- CYP17A1 (cytochrome P450 family 17 subfamily A member 1): ExTRI2; PMID 15878968
- MMP7 (matrix metallopeptidase 7): ExTRI2; PMID 15669012
- COX7C (cytochrome c oxidase subunit 7C): ExTRI2, NTNU Curated; PMID 20805357
- SLC22A1 (solute carrier family 22 member 1): ExTRI2; PMID 1684335, 1358756
- NR4A1 (nuclear receptor subfamily 4 group A member 1): ExTRI2; PMID 12753745
- E2F1 (E2F transcription factor 1): ExTRI2, TRRUST, GOA (3 up, 0 down); PMID 17612494, 19763085, 23629655, 24250814
- CDKN1A (cyclin dependent kinase inhibitor 1A): ExTRI2; PMID 12468545
- IGKV1D-27 (immunoglobulin kappa variable 1D-27 (pseudogene)): ExTRI2; PMID 11087097
- RRM1 (ribonucleotide reductase catalytic subunit M1): ExTRI2 (4 up, 0 down); PMID 8396674, 20200153
- TP53I3 (tumor protein p53 inducible protein 3): ExTRI2; PMID 10962570
- CTNNB1 (catenin beta 1): ExTRI2; PMID 30077727
- NTRK1 (neurotrophic receptor tyrosine kinase 1): ExTRI2; PMID 19016376
- AREG (amphiregulin): ExTRI2 (2 up, 0 down); PMID 15228094
- ABCC1 (ATP binding cassette subfamily C member 1 (ABCC1 blood group)): ExTRI2; PMID 27183435
- IL6 (interleukin 6): ExTRI2; PMID 15140986, 11483745
- SI (sucrase-isomaltase): ExTRI2; PMID 10023445
- PLP2 (proteolipid protein 2): ExTRI2; PMID 1654017
- GFAP (glial fibrillary acidic protein): ExTRI2; PMID 36804358
- IL10 (interleukin 10): ExTRI2; PMID 21244765
- ATP1A1 (ATPase Na+/K+ transporting subunit alpha 1): ExTRI2; PMID 35477094
- MMACHC (metabolism of cobalamin associated C): ExTRI2, TRRUST (2 up, 0 down); PMID 24011988, 27349184, 25281006, 28449119, 27163846, 25740848, 35013307
- BCKDHB (branched chain keto acid dehydrogenase E1 subunit beta): ExTRI2 (3 up, 1 down); PMID 8908503, 16386806, 9372921, 9053855
- PDX1 (pancreatic and duodenal homeobox 1): ExTRI2, GOA (2 up, 0 down); PMID 24250814
- THEM4 (thioesterase superfamily member 4): ExTRI2; PMID 24771044
- CREB3 (cAMP responsive element binding protein 3): ExTRI2 (3 up, 0 down); PMID 10871379, 10984507, 19016376, 16282471
- RPE65 (retinoid isomerohydrolase RPE65): ExTRI2 (2 up, 0 down); PMID 15064682
- CCND1 (cyclin D1): ExTRI2; PMID 9154827
- NPPB (natriuretic peptide B): ExTRI2 (6 up, 0 down); PMID 16507742, 16567545
- MOGAT2 (monoacylglycerol O-acyltransferase 2): ExTRI2; PMID 9858536
- SULT1E1 (sulfotransferase family 1E member 1): ExTRI2; PMID 17187826
- CDC42 (cell division cycle 42): ExTRI2; PMID 33097698
- CDC6 (cell division cycle 6): GOA; PMID 23629655
- HBEGF (heparin binding EGF like growth factor): ExTRI2; PMID 15228094
- LGALS4 (galectin 4): ExTRI2 (4 up, 1 down); PMID 11115777, 9271389, 9658067, 11273768, 7588605
- CCL3 (C-C motif chemokine ligand 3): ExTRI2; PMID 20206135
- ERBB2 (erb-b2 receptor tyrosine kinase 2): ExTRI2; PMID 12713734
- ECM1 (extracellular matrix protein 1): ExTRI2; PMID 17187826
- VEGFA (vascular endothelial growth factor A): ExTRI2 (4 up, 0 down); PMID 12709416, 11145970, 12958144
- EGF (epidermal growth factor): ExTRI2 (2 up, 0 down); PMID 15228094
- IFNG (interferon gamma): ExTRI2; PMID 16737784
- EREG (epiregulin): ExTRI2; PMID 15228094
- POU2F1 (POU class 2 homeobox 1): ExTRI2; PMID 1406672, 8422989
- CDK1 (cyclin dependent kinase 1): GOA; PMID 23629655
- FOS (Fos proto-oncogene, AP-1 transcription factor subunit): ExTRI2; PMID 7588605
- MED25 (mediator complex subunit 25): ExTRI2 (3 up, 0 down); PMID 14657022, 20974256, 14983011, 21378963
- AR (androgen receptor): ExTRI2; PMID 33050986, 10092626
- CCNA2 (cyclin A2): GOA; PMID 23629655
- HIF1A (hypoxia inducible factor 1 subunit alpha): ExTRI2; PMID 16567545
- KLK3 (kallikrein related peptidase 3): ExTRI2; PMID 9622059, 12015321

Repressed targets (17):
- ABCB1 (ATP binding cassette subfamily B member 1): ExTRI2; PMID 1581902
- BBC3 (BCL2 binding component 3): ExTRI2; PMID 17884151
- BCL2 (BCL2 apoptosis regulator): ExTRI2; PMID 27183435
- CASP3 (caspase 3): ExTRI2; PMID 22537405
- CDKN2B (cyclin dependent kinase inhibitor 2B): ExTRI2 (1 up, 1 down); PMID 12244100
- CREBZF (CREB/ATF bZIP transcription factor): ExTRI2; PMID 16282471
- DCTN6 (dynactin subunit 6): ExTRI2; PMID 26419610
- E2F4 (E2F transcription factor 4): TRRUST; PMID 17612494
- ELL2 (elongation factor for RNA polymerase II 2): ExTRI2; PMID 32479599
- ESR1 (estrogen receptor 1): ExTRI2 (0 up, 2 down); PMID 15695373
- IFNB1 (interferon beta 1): ExTRI2 (4 up, 3 down); PMID 1310197, 32537474, 23824799
- JUN (Jun proto-oncogene, AP-1 transcription factor subunit): ExTRI2; PMID 1448082
- KMT5A (lysine methyltransferase 5A): ExTRI2; PMID 15200950
- LRIG1 (leucine rich repeats and immunoglobulin like domains 1): ExTRI2; PMID 27183435
- MAPK1 (mitogen-activated protein kinase 1): ExTRI2; PMID 12223143
- OASL (2'-5'-oligoadenylate synthetase like): ExTRI2; PMID 32537474
- THAP1 (THAP domain containing 1): ExTRI2; PMID 28486698, 20200153

Targets with no sign in the literature, given a positive sign by the database's default rules (17):
- PPRC1 (PPARG related coactivator 1): ExTRI2; PMID 18343819
- EGFR (epidermal growth factor receptor): ExTRI2; PMID 15228094
- GTF2B (general transcription factor IIB): ExTRI2; PMID 8710503
- ITPR2 (inositol 1,4,5-trisphosphate receptor type 2): ExTRI2; PMID 9794230
- CD63 (CD63 molecule): ExTRI2; PMID 35328555
- ITGAV (integrin subunit alpha V): ExTRI2; PMID 35328555
- MYCN (MYCN proto-oncogene, bHLH transcription factor): ExTRI2; PMID 30389914
- TOP2A (DNA topoisomerase II alpha): ExTRI2; PMID 9703020
- CYP11A1 (cytochrome P450 family 11 subfamily A member 1): ExTRI2; PMID 9468515
- MMP2 (matrix metallopeptidase 2): ExTRI2; PMID 31487650
- THBS1 (thrombospondin 1): ExTRI2; PMID 35328555
- RHD (Rh blood group D antigen): ExTRI2; PMID 26589360
- OGT (O-linked N-acetylglucosamine (GlcNAc) transferase): ExTRI2; PMID 28395449
- TBP (TATA-box binding protein): ExTRI2; PMID 15826952
- YWHAB (tyrosine 3-monooxygenase/tryptophan 5-monooxygenase activation protein beta): ExTRI2; PMID 31949489
- KLF15 (KLF transcription factor 15): ExTRI2; PMID 34203849
- CD81 (CD81 molecule): ExTRI2; PMID 35328555
